MNXR120344: reaction in the MetaNetX namespace

Reaction: 20-hydroxy-13-14 epoxy-prefusarin (MNXM147749) + H(+) (MNXM1) + O2 (MNXM735438) + NADPH (MNXM738702) = 20-hydroxy-fusarin (MNXM147751) + NADP(+) (MNXM5) + H2O (WATER)
Mass and charge balanced.
Compounds:
- 20-hydroxy-13-14 epoxy-prefusarin (MNXM147749; metacycM:CPD-18060), C22H29NO5, charge 0, SMILES C/C=C(\C=C(C)\C=C(C)\C=C\C=C(/C)C(=O)[C@]12O[C@H]1[C@@H](CCO)NC2=O)CO
- H(+) (MNXM1; mnx:PROTON), H, charge 1, SMILES [H+]
- O2 (MNXM735438; chebi:15379), O2, charge 0, SMILES O=O
- NADPH (MNXM738702; chebi:57783), C21H26N7O17P3, charge -4, SMILES NC(=O)C1=CN([C@@H]2O[C@H](COP(=O)([O-])OP(=O)([O-])OC[C@H]3O[C@@H](N4C=NC5=C4N=CN=C5N)[C@H](OP(=O)([O-])[O-])[C@@H]3O)[C@@H](O)[C@H]2O)C=CC1
- 20-hydroxy-fusarin (MNXM147751; metacycM:CPD-18056), C22H29NO6, charge 0, SMILES C/C=C(\C=C(C)\C=C(C)\C=C\C=C(/C)C(=O)[C@]12O[C@H]1[C@@](O)(CCO)NC2=O)CO
- NADP(+) (MNXM5; chebi:58349), C21H25N7O17P3, charge -3, SMILES NC(=O)C1=CC=C[N+]([C@@H]2O[C@H](COP(=O)([O-])OP(=O)([O-])OC[C@H]3O[C@@H](N4C=NC5=C4N=CN=C5N)[C@H](OP(=O)([O-])[O-])[C@@H]3O)[C@@H](O)[C@H]2O)=C1
- H2O (WATER; mnx:WATER), H2O, charge 0, SMILES [H]O[H]
EC numbers: 1.14.13

The same reaction in each source database:
- MetaCyc RXN-16742: 20-hydroxy-13-14 epoxy-prefusarin + NADPH + H+ + dioxygen => 20-hydroxy-fusarin + NADP+ + H2O
- ModelSEED rxn43952: NADPH + O2 + H+ + 20-hydroxy-13-14 epoxy-prefusarin = H2O + NADP + 20-hydroxy-fusarin
